NIBAN1 (family with sequence similarity 129, member A)
Signalling relations curated in SPIKE. Organism: Homo sapiens.

Upstream: MYC inhibits (-) NIBAN1 by transcription regulation. MYC putative target genes [Zeller 2006, PMID 17093053]